MNXR148432: reaction in the MetaNetX namespace

Reaction: diphosphate + N6-monoubiquitinyl-[protein]-L-lysine + AMP = ATP + Protein lysine + Ubiquitin
Not balanced or not checked.
Compounds:
- diphosphate (MNXM11; chebi:33019), HO7P2, charge -3, SMILES [H]OP(=O)([O-])OP(=O)([O-])[O-]
- N6-monoubiquitinyl-[protein]-L-lysine (MNXM6407; chebi:134522), C8H14N3O2*3, charge 0, SMILES [*]NCC(=O)NCCCC[C@H](N[*])C([*])=O
- AMP (MNXM728294; chebi:456215), C10H12N5O7P, charge -2, SMILES NC1=NC=NC2=C1N=CN2[C@@H]1O[C@H](COP(=O)([O-])[O-])[C@@H](O)[C@H]1O
- ATP (MNXM3; chebi:30616), C10H12N5O13P3, charge -4, SMILES NC1=NC=NC2=C1N=CN2[C@@H]1O[C@H](COP(=O)([O-])OP(=O)([O-])OP(=O)([O-])[O-])[C@@H](O)[C@H]1O
- Protein lysine (MNXM729229; keggC:C02188), C7H13N3O2*2, charge 0, SMILES [*]NC(=O)[C@H](CCCCN)NC([*])=O
- Ubiquitin (MNXM906; keggC:C00496)

The same reaction in each source database:
- KEGG R03876: ATP + Ubiquitin + Protein lysine <=> AMP + Diphosphate + Protein N-ubiquityllysine
